Kinetic measurements of one enzymatic reaction
Listeria monocytogenes: phosphoprotein phosphatase (EC 3.1.3.16).
  forward direction; rate law Michaelis-Menten; recombinant; pH 7.5, 30 °C; concentration([Elongation factor Tu]-serine/threonine phosphate) 4e-08 to 7.6e-07 M, Vmax 4.9e-08 mol s^-1 g^-1, concentration(Mn2+) 0.001 M, Km([Elongation factor Tu]-serine/threonine phosphate) 6.2e-07 M

Reaction: H2O + [Elongation factor Tu]-serine/threonine phosphate <-> Phosphate + [Elongation factor Tu]-serine/threonine (SABIO-RK)
MetaNetX Reaction: MNXR172387